Equation: L-leucine + L-arginine = N-amidino-L-leucine + L-ornithine
Left side:
- L-leucine [L-leucine zwitterion]: CHEBI:57427; formula C6H13NO2, charge 0; SMILES CC(C)C[C@H]([NH3+])C(=O)[O-]
- L-arginine [L-argininium(1+)]: CHEBI:32682; formula C6H15N4O2, charge 1; SMILES NC(=[NH2+])NCCC[C@H]([NH3+])C(=O)[O-]
Right side:
- N-amidino-L-leucine [N-amidino-L-leucine(1−)]: CHEBI:232120; formula C7H15N3O2, charge 0; SMILES CC(C)C[C@H](NC(N)=[NH2+])C(=O)[O-]
- L-ornithine [L-ornithinium(1+)]: CHEBI:46911; formula C5H13N2O2, charge 1; SMILES [NH3+]CCC[C@H]([NH3+])C(=O)[O-]
Reaction SMILES (left to right): CC(C)C[C@H]([NH3+])C(=O)[O-].NC(=[NH2+])NCCC[C@H]([NH3+])C(=O)[O-]>>CC(C)C[C@H](NC(N)=[NH2+])C(=O)[O-].[NH3+]CCC[C@H]([NH3+])C(=O)[O-]
Status: approved, chemically balanced.

Enzymes curated in Swiss-Prot (1 proteins, 1 organisms):
- Salinispora tropica (strain ATCC BAA-916 / DSM 44818 / JCM 13857 / NBRC 105044 / CNB-440): st-amdt (A4X5N0; experimental; PMID:27289319)

Literature: PMID:27289319

Enzyme classification: EC 2.1.4.4, valine amidinotransferase
Rhea entry RHEA:82227.
